Enzyme: N-acetyl-alpha-D-glucosaminyl-diphospho-ditrans,octacis-undecaprenol 4-epimerase
EC 5.1.3.26
Class: Isomerases > Racemases and epimerases > Acting on carbohydrates and derivatives
Systematic name: N-acetyl-alpha-D-glucosaminyl-diphospho-ditrans,octacis-undecaprenol 4-epimerase
Also called: GlcNAc-P-P-Und epimerase; GlcNAc-P-P-Und 4-epimerase; gne (gene name)

Reaction
- N-acetyl-alpha-D-glucosaminyl-diphospho-ditrans,octacis-undecaprenol = N-acetyl-alpha-D-galactosaminyl-diphospho-ditrans,octacis-undecaprenol

Reactions in KEGG
- N-Acetyl-D-glucosaminyldiphosphoundecaprenol <=> N-Acetyl-alpha-D-galactosaminyl-diphospho-ditrans,octacis-undecaprenol (R10554)

Substrates
- N-acetyl-alpha-D-glucosaminyl-diphospho-ditrans,octacis-undecaprenol

Products
- N-acetyl-alpha-D-galactosaminyl-diphospho-ditrans,octacis-undecaprenol

Comment
- The enzyme is involved in biosynthesis of the repeating tetrasaccharide unit of the O-antigen produced by some Gram-negative bacteria.

Orthologs
- GlcNAc-P-P-Und epimerase (gnu, K19997)

History
- EC 5.1.3.26 created 2013

References
- Rush JS et al. A novel epimerase that converts GlcNAc-P-P-undecaprenol to GalNAc-P-P-undecaprenol in Escherichia coli O157. J Biol Chem 285:1671-80 (2010) PMID:19923219
